Reaction: H+ + NADPH + O2 + 2-Dimethylallyl-(6aS,11aS)-3,6a,9-trihydroxypterocarpan <-> 2 H2O + NADP+ + Glyceollin III (SABIO-RK)